Organism: Escherichia coli K-12 MG1655
EC: 3.1.-.-
General function: maintenance of CRISPR repeat elements
Specific function: CRISPR (clustered regularly interspaced short palindromic repeat), is an adaptive immune system that provides protection against mobile genetic elements (viruses, transposable elements and conjugative plasmids). CRISPR clusters contain sequences complementary to antecedent mobile elements and target invading nucleic acids. CRISPR clusters are transcribed and processed into CRISPR RNA (crRNA). The Cas1-Cas2 complex is involved in CRISPR adaptation, the first stage of CRISPR immunity, being required for the addition/removal of CRISPR spacers. Expression of Cas1-Cas2 in a strain lacking both genes permits spacer acquisition (PubMed:24793649). Endonucleolytically cleaves linear ssRNA, ssDNA and short (34 base) dsDNA as well as branched DNA substrates such as Holliday junctions, replication forks and 5'-flap DNA substrates (PubMed:21219465). Non-specifically binds DNA; the Cas1-Cas2 complex preferentially binds CRISPR-locus DNA (PubMed:24793649). Genetic interactions suggest Cas1 interacts with components of the RecBC and RuvB DNA repair systems.

Gene Ontology:
Function: 5'-flap endonuclease activity; cellular response to DNA damage stimulus; crossover junction endodeoxyribonuclease activity; cytoplasm; defense response to virus; DNA binding; DNA repair; maintenance of CRISPR repeat elements; metal ion binding

Protein: CRISPR-associated endonuclease Cas1 (ygbT, b2755, UniProt Q46896)